Crybb2 (MGI:MGI:88519)
GO-CAM causal activity model. Organism: Mus musculus.

Annotated activities:
- Crybb2 has identical protein binding; input Crybb2 [PMID 14717595]
- Crybb2 acts causally upstream of or within visual perception [PMID 7363969]
- Crybb2 acts causally upstream of or within camera-type eye development [PMID 11381063]
- Crybb2 has structural constituent of eye lens [PMID 3943659]